3',4'-Anhydrovinblastine (cpd08452) in ModelSEED biochemistry

formula C46H58N4O8, charge 2, mass 793.0; SMILES CCC1=C[C@H]2C[NH+](CCc3c([nH]c4ccccc34)[C@@](C(=O)OC)(c3cc4c(cc3OC)N(C)[C@H]3[C@@](O)(C(=O)OC)[C@H](OC(C)=O)[C@]5(CC)C=CC[NH+]6CC[C@]43[C@@H]65)C2)C1; InChIKey FFRFGVHNKJYNOV-DOVUUNBWSA-P

KEGG C11641

Formed in:
- H+ + Vindoline + Catharanthine <=> 3',4'-Anhydrovinblastine (rxn04089)
- Vinblastine => H2O + 3',4'-Anhydrovinblastine (rxn04090)